NAD+ + 3,4-Dihydroxy-mandelaldehyde + H2O = NADH + 3,4-Dihydroxy-mandelic acid ( Tyrosine metabolism )
Source: INOH, through Pathway Commons. Organism: Homo sapiens.
These relations were computed from reaction records, so a cited paper may support only one of the underlying steps. Where INOH names a whole class, such as kinases, every member is listed, tested or not.

Relations between its molecules:
- 3,4-dihydroxymandelic acid is consumed under control of ALDH1A3, ALDH3A1; ALDH3B1, ALDH3B2 [PMID 10424772, 12616643].
- 3,4-dihydroxymandelaldehyde is consumed under control of ALDH1A3, ALDH3A1, ALDH3B1, ALDH3B2 [PMID 10424772, 12616643].
- 3,4-dihydroxymandelic acid is used to produce 3,4-dihydroxymandelaldehyde [PMID 3466164, 10424772, 11790142, 11958479, 12604221, 12616643].
- 3,4-dihydroxymandelaldehyde is used to produce 3,4-dihydroxymandelic acid [PMID 3466164, 10424772, 11790142, 11958479, 12604221, 12616643].
- Each of ALDH1A3, ALDH3A1 controls production of 3,4-dihydroxymandelic acid [PMID 10424772, 12616643]; 3,4-dihydroxymandelaldehyde.
- Each of ALDH3B1, ALDH3B2 controls production of 3,4-dihydroxymandelaldehyde, 3,4-dihydroxymandelic acid [PMID 10424772, 12616643].

Genes (4): ALDH1A3, ALDH3A1, ALDH3B1, ALDH3B2
Small molecules (2): 3,4-dihydroxymandelaldehyde; 3,4-dihydroxymandelic acid